tryptamine
organism not stated, Comparative Toxicogenomics Database, MeSH C030820

Tryptamine results in decreased activity of protein:
- CYP2A6 (PMID 22498344)

Interactions in context:
- MAOA protein results in increased metabolism of tryptamine (PMID 21405131)
- MAOA protein results in increased oxidation of tryptamine (PMID 21923198)
- MAOB protein results in increased metabolism of tryptamine (PMID 21405131)
- MAOB protein results in increased oxidation of tryptamine (PMID 21923198)
